Type: peptide

Targets:
- protein arginine methyltransferase 1 [PRMT1] (inhibitor, inhibition; pIC50 5.7; human; PMID 21838253)
- protein arginine methyltransferase 6 [PRMT6] (inhibitor, inhibition; pIC50 5.1; human; PMID 21838253)

Ligand: C21